# gaba ach
Organism: Homo sapiens
Source: Almen2009, functional category of intercellular communication
Parent category: receptor

Members (39):
- CHRNA1, CHRNA10, CHRNA2, CHRNA3, CHRNA4, CHRNA5, CHRNA6, CHRNA9, CHRNB1, CHRNB2, CHRNB3, CHRNB4, CHRND, CHRNE, CHRNG, GABRA1, GABRA2, GABRA3, GABRA4, GABRA5, GABRA6, GABRB1, GABRB2, GABRD, GABRE, GABRG2, GABRG3, GABRP, GABRQ, GABRR1, GABRR2, GLRA1, GLRA2, GLRA3, GLRB, HTR3A, HTR3B, HTR3C, HTR3D